Possible Homo sapiens genes, matched automatically to the figure's text: ILK, PTEN, BAG1, MICE, TH

Caption: (a) ECM-receptor interaction pathway, (b) focal adhesion pathway, (c) regulation of actin cytoskeleton pathway, (d) TGF-β signaling pathway []
Paper: A proteomics study to explore the role of adsorbed serum proteins for PC12 cell adhesion and growth on chitosan and collagen/chitosan surfaces. Xiaoying Lü, et al. Regen Biomater. 2018 Oct;5(5):261-273. PMC6184651, F7
Pathway figure: ECM-receptor interaction pathway, (b) focal adhesion pathway, (c) regulation of actin cytoskeleton pathway, (d) TGFB signaling pathway
